benzo(h)quinoline-5,6-dione
Homo sapiens, Comparative Toxicogenomics Database, MeSH C039389

Benzo(h)quinoline-5,6-dione results in increased expression of mRNA:
- AKR1C1 (PMID 9973208)
